Curated chemical-gene interactions, Comparative Toxicogenomics Database
Organism: Homo sapiens

The compound results in increased expression of mRNA:
- PROM1 (PMID 30421542)

The compound results in increased expression of protein:
- PROM1 (PMID 30421542)

Interactions in context:
- the compound inhibits the reaction [AOC4P mRNA results in decreased expression of CCND1 protein] (PMID 32325081)
- the compound inhibits the reaction [AOC4P mRNA results in decreased expression of CTNNB1 protein] (PMID 32325081)
- the compound inhibits the reaction [AOC4P mRNA results in decreased expression of MMP2 protein] (PMID 32325081)
- the compound inhibits the reaction [AOC4P mRNA results in decreased expression of MMP9 protein] (PMID 32325081)
- the compound inhibits the reaction [AOC4P mRNA results in decreased expression of MYC protein] (PMID 32325081)
- the compound inhibits the reaction [[elesclomol co-treated with cupric chloride] results in decreased expression of CD274 mRNA] (PMID 39306268)
- the compound inhibits the reaction [[elesclomol co-treated with cupric chloride] results in decreased expression of CD274 protein] (PMID 39306268)
- the compound inhibits the reaction [[elesclomol co-treated with cupric chloride] results in decreased expression of CTNNB1 protein] (PMID 39306268)
- the compound inhibits the reaction [[elesclomol co-treated with cupric chloride] results in increased expression of IFNG protein] (PMID 39306268)
- the compound affects the reaction [Melatonin results in decreased expression of PROM1 protein] (PMID 30421542)
- the compound inhibits the reaction [Melatonin results in decreased expression of PROM1 mRNA] (PMID 30421542)
- the compound inhibits the reaction [[elesclomol co-treated with cupric chloride] results in decreased expression of TCF4 protein] (PMID 39306268)
- the compound inhibits the reaction [[elesclomol co-treated with cupric chloride] results in increased expression of TNF protein] (PMID 39306268)

Effects on cell and tissue processes:
- the compound inhibits the reaction [AOC4P mRNA results in increased negative regulation of canonical Wnt signaling pathway], in Lung, Cell Line, Tumor (PMID 32325081)
- the compound inhibits the reaction [AOC4P mRNA results in increased negative regulation of cell migration], in Lung, Cell Line, Tumor (PMID 32325081)
- the compound inhibits the reaction [AOC4P mRNA results in increased negative regulation of cell population proliferation], in Lung, Cell Line, Tumor (PMID 32325081)
- the compound inhibits the reaction [AOC4P mRNA results in increased peptidase activator activity involved in apoptotic process], in Lung, Cell Line, Tumor (PMID 32325081)
- the compound inhibits the reaction [AOC4P mRNA results in increased positive regulation of apoptotic process], in Lung, Cell Line, Tumor (PMID 32325081)
- the compound results in increased positive regulation of canonical Wnt signaling pathway, in Lung, Cell Line, Tumor (PMID 32325081)
- the compound inhibits the reaction [Melatonin results in decreased stem cell fate specification], in A549 Cells (PMID 30421542)

Compound: 2-amino-4-(3,4-(methylenedioxy)benzylamino)-6-(3-methoxyphenyl)pyrimidine (MeSH C581356)
